nitric oxide biosynthesis I (plants)

Organism: Arabidopsis thaliana
Source: AraCyc PMN 17

Steps:
1. 2 L-arginine + 2 NADPH + 2 H+ + 2 dioxygen => 2 Nω-hydroxy-L-arginine + 2 NADP+ + 2 H2O (RXN-13564)
   no enzyme is linked to this step in the database
2. 2 Nω-hydroxy-L-arginine + NADPH + 2 dioxygen => 2 L-citrulline + 2 nitric oxide + NADP+ + 2 H2O + H+ (RXN-13565)
   no enzyme is linked to this step in the database

Genes (3): NOA1, AT4G10620, BPG2

Identifier: PWY-6845
Pathway class: Nitric Oxide Biosynthesis
References: PMID 14526079, 16272429, 16356941, 19168714, 17351048

Summary:
The discovery of nitric oxide (NO) as a crucial signal in plants has enhanced and redirected our understanding of many processes in plant physiology. There has been a surge in investigative studies to understand the biosynthesis of NO in both plants and animals. Plant NO biosynthesis appears to be more complex than animal NO synthesis, as it includes nitrite and L-arginine-dependent mechanisms. In animals, NO synthases are the main sources of nitric oxide, these complex enzymes oxidize L-arginine to nitric oxide and L-citrulline [PMID 16356941]. The putative plant NOS isolated from Arabidopsis thaliana has no sequence similarity with animal NOS, and, does not, in fact have nitric oxide synthase activity. Nevertheless, its role in NO production has been demonstrated. Evidence has accumulated that the NOS in plants are targeted to plastids and are required for ribosome functions, and also indicates it to be a GTPase [PMID 19168714]. In other studies, it was demonstrated that the disruption of NOS dependent NO synthesis is associated with salt tolerance in plants like Arabidopsis thaliana [PMID 17351048]. In Solanum lycopersicum, NOS generated NO acts downstream of auxin and is involved in regulating Fe-deficiency-induced responses as shown in this study [PMID 21511908]. However, the exact relationship between NO and IAA is not yet clear.
